cholesteryl linoleate
Mus musculus, Comparative Toxicogenomics Database, MeSH C021976

Interactions in context:
- [LIPC gene mutant form co-treated with LIPG gene mutant form] results in increased abundance of cholesteryl linoleate (PMID 24777581)
- LIPG gene mutant form affects the abundance of cholesteryl linoleate (PMID 24777581)
